# ScrR2 regulon

Organism: Leuconostoc mesenteroides subsp. mesenteroides ATCC 8293
Source: RegPrecise 3
Regulator type: Transcription factor
Regulation mode: repressor
Size: 4 genes in 2 operons
Method: comparative genomics reconstruction; positions are relative to the first gene's start codon

Regulated operons:
- scrA2-scrB2-scrK2. Site: AAATGGAAACGGTTCCAAAA at -49 (score 6.5). Genes: scrA2 (LEUM_0288): PTS system, sucrose-specific IIB component (EC 2.7.1.69) / PTS system, sucrose-specific IIC component (EC 2.7.1.69) / PTS system, sucrose-specific IIA component (EC 2.7.1.69); scrB2 (LEUM_0289): Sucrose-6-phosphate hydrolase (EC 3.2.1.26); scrK2 (LEUM_0290): Fructokinase (EC 2.7.1.4).
- scrR2. Site: TTTTGGAACCGTTTCCATTT at -130 (score 6.5). Genes: scrR2 (LEUM_0287): Predicted sucrose utilization regulator ScrR2, LacI family.

Biological process: Sucrose utilization
Effector: Sucrose-6-phosphate
Regulator family: LacI
Regulator locus tag: LEUM_0287
Regulog: ScrR2 - Lactobacillaceae
